Regulator: APOBEC2 (apolipoprotein B mRNA editing enzyme catalytic subunit 2)
Species: Homo sapiens
Database: CollecTRI2
Regulator class: candidate transcription cofactor
Content: signed links from curated resources and from text mining of abstracts (ExTRI2); counts in brackets are statements of an increase or a decrease

Repressed targets (3):
- APOB (apolipoprotein B): ExTRI2 (0 up, 2 down); PMID 11698249
- MEF2C (myocyte enhancer factor 2C): ExTRI2; PMID 28215905
- MYOG (myogenin): ExTRI2; PMID 28215905

Targets with no sign in the literature, given a negative sign by the database's default rules (2):
- APOBEC3G (apolipoprotein B mRNA editing enzyme catalytic subunit 3G): ExTRI2; PMID 17869248
- EIF4G2 (eukaryotic translation initiation factor 4 gamma 2): ExTRI2; PMID 21469143
